One subsystem of Herrgård2008_MetabolicNetwork_Yeast (BioModels MODEL0072364382), a genome-scale metabolic model of Saccharomyces cerevisiae: 45 reactions.

1. sphingoid base-phosphate phosphatase (sphinganine 1-phosphatase), endoplasmic reticulum
   H2O + Sphinganine 1-phosphate ⇌ Phosphate + Sphinganine  (endoplasmic reticulum)

2. alkaline ceramidase (ceramide-1), endoplasmic reticulum
   Ceramide-1 (Sphinganine:n-C24:0) + CoA + H+ ⇌ Sphinganine + tetracosanoyl-CoA (n-C24:0CoA)  (endoplasmic reticulum)

3. alkaline ceramidase (ceramide-1), endoplasmic reticulum
   Ceramide-1 (Sphinganine:n-C26:0) + CoA + H+ ⇌ Hexacosanoyl-CoA (n-C26:0CoA) + Sphinganine  (endoplasmic reticulum)

4. alkaline ceramidase (ceramide-2), endoplasmic reticulum
   Ceramide-2 (Phytosphingosine:n-C26:0) + CoA + H+ ⇌ Hexacosanoyl-CoA (n-C26:0CoA) + Phytosphingosine  (endoplasmic reticulum)
   Evidence: PMID 10900202

5. Ceramide-1 synthase (26C), endoplasmic reticular
   Hexacosanoyl-CoA (n-C26:0CoA) + Sphinganine ⇌ Ceramide-1 (Sphinganine:n-C26:0) + CoA + H+  (endoplasmic reticulum)
   Evidence: PMID 9872981

6. Ceramide-1 synthase (26C), endoplasmic reticular, EC 2.3.1.24
   Hexacosanoyl-CoA (n-C26:0CoA) + Sphinganine ⇌ Ceramide-1 (Sphinganine:n-C26:0) + CoA + H+  (endoplasmic reticulum)
   Evidence: PMID 9872981

7. Ceramide-1 synthase (26C), endoplasmic reticular, EC 2.3.1.24
   Hexacosanoyl-CoA (n-C26:0CoA) + Sphinganine ⇌ Ceramide-1 (Sphinganine:n-C26:0) + CoA + H+  (endoplasmic reticulum)
   Evidence: PMID 9872981

8. Ceramide-2 synthase (26C), endoplasmic reticular, EC 2.3.1.24
   Hexacosanoyl-CoA (n-C26:0CoA) + Phytosphingosine ⇌ Ceramide-2 (Phytosphingosine:n-C26:0) + CoA + H+  (endoplasmic reticulum)
   Evidence: PMID 9872981

9. alkaline ceramidase (ceramide-2), endoplasmic reticulum
   Ceramide-2 (Phytosphingosine:n-C26:0) + CoA + H+ ⇌ Hexacosanoyl-CoA (n-C26:0CoA) + Phytosphingosine  (endoplasmic reticulum)
   Evidence: PMID 10900202

10. Ceramide-2 synthase (26C), endoplasmic reticular, EC 2.3.1.24
   Hexacosanoyl-CoA (n-C26:0CoA) + Phytosphingosine ⇌ Ceramide-2 (Phytosphingosine:n-C26:0) + CoA + H+  (endoplasmic reticulum)
   Evidence: PMID 9872981

11. Ceramide-2 synthase (26C), endoplasmic reticular
   Hexacosanoyl-CoA (n-C26:0CoA) + Phytosphingosine ⇌ Ceramide-2 (Phytosphingosine:n-C26:0) + CoA + H+  (endoplasmic reticulum)
   Evidence: PMID 9872981

12. alkaline ceramidase (ceramide-2), endoplasmic reticulum
   Ceramide-2 (Phytosphingosine:n-C24:0) + CoA + H+ ⇌ Phytosphingosine + tetracosanoyl-CoA (n-C24:0CoA)  (endoplasmic reticulum)
   Evidence: PMID 10900202

13. Ceramide-2 synthase (24C), endoplasmic reticular, EC 2.3.1.24
   Phytosphingosine + tetracosanoyl-CoA (n-C24:0CoA) ⇌ Ceramide-2 (Phytosphingosine:n-C24:0) + CoA + H+  (endoplasmic reticulum)
   Evidence: PMID 9872981

14. alkaline ceramidase (ceramide-2), endoplasmic reticulum
   Ceramide-2 (Phytosphingosine:n-C24:0) + CoA + H+ ⇌ Phytosphingosine + tetracosanoyl-CoA (n-C24:0CoA)  (endoplasmic reticulum)
   Evidence: PMID 10900202

15. sphingoid base-phosphate phosphatase (phytosphingosine 1-phosphate), endoplasmic reticulum
   H2O + Phytosphingosine 1-phosphate ⇌ Phosphate + Phytosphingosine  (endoplasmic reticulum)

16. Ceramide-2 synthase (24C), endoplasmic reticular, EC 2.3.1.24
   Phytosphingosine + tetracosanoyl-CoA (n-C24:0CoA) ⇌ Ceramide-2 (Phytosphingosine:n-C24:0) + CoA + H+  (endoplasmic reticulum)
   Evidence: PMID 9872981

17. Ceramide-2 synthase (24C), endoplasmic reticular
   Phytosphingosine + tetracosanoyl-CoA (n-C24:0CoA) ⇌ Ceramide-2 (Phytosphingosine:n-C24:0) + CoA + H+  (endoplasmic reticulum)
   Evidence: PMID 9872981

18. sphingoid base-phosphate phosphatase (phytosphingosine 1-phosphate), endoplasmic reticulum
   H2O + Phytosphingosine 1-phosphate ⇌ Phosphate + Phytosphingosine  (endoplasmic reticulum)

19. Ceramide-1 synthase (24C), endoplasmic reticular
   Sphinganine + tetracosanoyl-CoA (n-C24:0CoA) ⇌ Ceramide-1 (Sphinganine:n-C24:0) + CoA + H+  (endoplasmic reticulum)
   Evidence: PMID 9872981

20. Ceramide-1 synthase (24C), endoplasmic reticular, EC 2.3.1.24
   Sphinganine + tetracosanoyl-CoA (n-C24:0CoA) ⇌ Ceramide-1 (Sphinganine:n-C24:0) + CoA + H+  (endoplasmic reticulum)
   Evidence: PMID 9872981

21. Ceramide-1 synthase (24C), endoplasmic reticular, EC 2.3.1.24
   Sphinganine + tetracosanoyl-CoA (n-C24:0CoA) ⇌ Ceramide-1 (Sphinganine:n-C24:0) + CoA + H+  (endoplasmic reticulum)
   Evidence: PMID 9872981

22. sphingoid base-phosphate phosphatase (sphinganine 1-phosphatase), endoplasmic reticulum
   H2O + Sphinganine 1-phosphate ⇌ Phosphate + Sphinganine  (endoplasmic reticulum)

23. serine C-palmitoyltransferase, EC 2.3.1.50
   H+ + Palmitoyl-CoA (n-C16:0CoA) + L-Serine ⇌ 3-Dehydrosphinganine + CO2 + CoA  (cytoplasm)
   Evidence: PMID 10713067

24. 3-Dehydrosphinganine reductase, EC 1.1.1.102
   3-Dehydrosphinganine + H+ + NADPH ⇌ NADP+ + Sphinganine  (cytoplasm)

25. Ceramide-1 synthase (24C), EC 2.3.1.24
   Sphinganine + tetracosanoyl-CoA (n-C24:0CoA) ⇌ Ceramide-1 (Sphinganine:n-C24:0) + CoA + H+  (cytoplasm)
   Evidence: PMID 9872981

26. Ceramide-1 hydroxylase (24C)
   Ceramide-1 (Sphinganine:n-C24:0) + H+ + NADPH + O2 ⇌ Ceramide-2 (Phytosphingosine:n-C24:0) + H2O + NADP+  (cytoplasm)

27. Ceramide-2 synthase (24C), EC 2.3.1.24
   Phytosphingosine + tetracosanoyl-CoA (n-C24:0CoA) ⇌ Ceramide-2 (Phytosphingosine:n-C24:0) + CoA + H+  (cytoplasm)
   Evidence: PMID 9872981

28. Ceramide-3 synthase (24C)
   Ceramide-2 (Phytosphingosine:n-C24:0) + H+ + NADPH + O2 ⇌ Ceramide-3 (Phytosphingosine:n-C24:0OH) + H2O + NADP+  (cytoplasm)

29. Ceramide-2 synthase (24C), EC 2.3.1.24
   Phytosphingosine + tetracosanoyl-CoA (n-C24:0CoA) ⇌ Ceramide-2 (Phytosphingosine:n-C24:0) + CoA + H+  (cytoplasm)
   Evidence: PMID 9872981

30. Ceramide-2' synthase (24C)
   Ceramide-1 (Sphinganine:n-C24:0) + H+ + NADPH + O2 ⇌ Ceramide-2' (Sphinganine:n-C24:0OH) + H2O + NADP+  (cytoplasm)

31. Ceramide-1 synthase (24C), EC 2.3.1.24
   Sphinganine + tetracosanoyl-CoA (n-C24:0CoA) ⇌ Ceramide-1 (Sphinganine:n-C24:0) + CoA + H+  (cytoplasm)
   Evidence: PMID 9872981

32. Ceramide-1 synthase (26C), EC 2.3.1.24
   Hexacosanoyl-CoA (n-C26:0CoA) + Sphinganine ⇌ Ceramide-1 (Sphinganine:n-C26:0) + CoA + H+  (cytoplasm)
   Evidence: PMID 9872981

33. Ceramide-1 hydroxylase (26C)
   Ceramide-1 (Sphinganine:n-C26:0) + H+ + NADPH + O2 ⇌ Ceramide-2 (Phytosphingosine:n-C26:0) + H2O + NADP+  (cytoplasm)

34. Ceramide-2 synthase (26C), EC 2.3.1.24
   Hexacosanoyl-CoA (n-C26:0CoA) + Phytosphingosine ⇌ Ceramide-2 (Phytosphingosine:n-C26:0) + CoA + H+  (cytoplasm)
   Evidence: PMID 9872981

35. Ceramide-3 synthase (26C)
   Ceramide-2 (Phytosphingosine:n-C26:0) + H+ + NADPH + O2 ⇌ Ceramide-3 (Phytosphingosine:n-C26:0OH) + H2O + NADP+  (cytoplasm)

36. Ceramide-2 synthase (26C), EC 2.3.1.24
   Hexacosanoyl-CoA (n-C26:0CoA) + Phytosphingosine ⇌ Ceramide-2 (Phytosphingosine:n-C26:0) + CoA + H+  (cytoplasm)
   Evidence: PMID 9872981

37. Ceramide-2' synthase (26C)
   Ceramide-1 (Sphinganine:n-C26:0) + H+ + NADPH + O2 ⇌ Ceramide-2' (Sphinganine:n-C26:0OH) + H2O + NADP+  (cytoplasm)

38. Ceramide-1 synthase (26C), EC 2.3.1.24
   Hexacosanoyl-CoA (n-C26:0CoA) + Sphinganine ⇌ Ceramide-1 (Sphinganine:n-C26:0) + CoA + H+  (cytoplasm)
   Evidence: PMID 9872981

39. Phytosphingosine synthesis
   H+ + NADPH + O2 + Sphinganine ⇌ H2O + NADP+ + Phytosphingosine  (cytoplasm)

40. sphingolipid long chain base kinase (phytosphingosine), EC 2.7.1.91
   ATP + Phytosphingosine ⇌ ADP + H+ + Phytosphingosine 1-phosphate  (cytoplasm)

41. phytosphingosine phosphate lyase, EC 4.1.2.27
   Phytosphingosine 1-phosphate ⇌ 2-Hydroxy-hexadecanal + Ethanolamine phosphate  (cytoplasm)

42. sphinganine phosphate lyase, EC 4.1.2.27
   Sphinganine 1-phosphate ⇌ Ethanolamine phosphate + Hexadecanal  (cytoplasm)

43. sphingolipid long chain base kinase (phytosphingosine), EC 2.7.1.91
   ATP + Phytosphingosine ⇌ ADP + H+ + Phytosphingosine 1-phosphate  (cytoplasm)

44. sphingolipid long chain base kinase (sphinganine), EC 2.7.1.91
   ATP + Sphinganine ⇌ ADP + H+ + Sphinganine 1-phosphate  (cytoplasm)

45. sphingolipid long chain base kinase (sphinganine), EC 2.7.1.91
   ATP + Sphinganine ⇌ ADP + H+ + Sphinganine 1-phosphate  (cytoplasm)

Subsystem: Sphingolipid Metabolism